Organism: Homo sapiens
Source: CancerGeneCensus, translocation partner

Members (2):
EIF3E, PTPRK

Category: RSPO3